MNXR116220: R365-RXN.c

Reaction: 3,4-dihydroxybenzoate + NH4(+) = H(+) + 4-hydroxylaminobenzoate + H2O
Mass and charge balanced.
EC numbers: 4.3.3; 4.3.3.-

The same reaction in each source database:
- MetaCyc R365-RXN: H+ + 4-hydroxylaminobenzoate + H2O => protocatechuate + ammonium
- Rhea 80203: 4-hydroxylaminobenzoate + H2O + H(+) = 3,4-dihydroxybenzoate + NH4(+)
- ModelSEED rxn20717 (R365-RXN.c): H2O + H+ + 4-hydroxylaminobenzoate = NH3 + Protocatechuate
